Organism: Mus musculus

Receptors in cell-cell communication lists:
A0A171EBK7: listed by OmniPath ligrecextra; PMID 35922511
Cd8a (T-cell surface glycoprotein CD8 alpha chain): listed by OmniPath ligrecextra; stimulation
Cd8b (T-cell surface glycoprotein CD8 beta chain): listed by OmniPath ligrecextra; stimulation
Pirb (Paired immunoglobulin-like receptor B): listed by OmniPath ligrecextra; PMID 11169396, 24018270
Q673W2: listed by OmniPath ligrecextra; stimulation; PMID 27455421, 24018270, 28484462, 27649529
Q673W4: listed by OmniPath ligrecextra; stimulation; PMID 27455421, 24018270, 28484462, 27649529

Ligand: Q31093